Bmncr PMID:30352426
Organism: Mus musculus
Type: Gene Ontology causal activity model
Gene products: Bmncr, Fmod

Steps, upstream to downstream:
1. activity of Bmncr [PMID 30352426]
   is causally upstream of or within bone marrow development [PMID 30352426] (Mice depleted of Bmncr (Bmncr-KO) showed decreased bone mass and increased bone marrow adiposity)

2. activity of Bmncr [PMID 30352426]
   is causally upstream of or within fatty acid metabolic process [PMID 30352426]

3. activity of Bmncr [PMID 30352426]
   is causally upstream of or within step 4 (gene expression) [PMID 30352426]

4. gene expression
   input: Fmod [PMID 30352426]

5. activity of Bmncr [PMID 30352426]
   is causally upstream of or within BMP signaling pathway [PMID 30352426] (BMP2 pathway)

6. activity of Bmncr [PMID 30352426]
   is causally upstream of or within, positive effect (+) bone development [PMID 30352426] (Mice depleted of Bmncr (Bmncr-KO) showed decreased bone mass and increased bone marrow adiposity)

7. activity of Bmncr [PMID 30352426]
   is causally upstream of or within chromatin organization [PMID 30352426]

8. activity of Bmncr [PMID 30352426]
   is causally upstream of or within ossification [PMID 30352426]

9. activity of Bmncr [PMID 30352426]
   is causally upstream of or within, positive effect (+) protein-containing complex assembly [PMID 30352426] (TAZ and RUNX2/PPARG transcriptional complex)

10. activity of Bmncr [PMID 30352426]
   part of: regulation of protein binding [PMID 30352426]

11. activity of Bmncr [PMID 30352426]
   is causally upstream of or within fat cell differentiation [PMID 30352426]
Other statements:
- BMP signaling pathway
- Bmncr
- Fmod
- bone development
- bone marrow development
- fatty acid metabolic process
- gene expression
- molecular_function